Acarbose
organism not stated, Comparative Toxicogenomics Database, MeSH D020909

Effects on cell and tissue processes:
- Acarbose results in decreased alpha-glucosidase activity (PMID 31071387)
